Ortholog: tRNA-splicing endonuclease subunit Sen15, fungi type
KEGG ortholog K15325
Symbol: SEN15

Genes in model organisms
- Saccharomyces cerevisiae (budding yeast): SEN15
- Schizosaccharomyces pombe (fission yeast): sen15
